MNXR200029: reaction in the MetaNetX namespace

Reaction: H(+) + 13,14-dihydro-15-oxo-prostaglandin E2 = bicyclo-PGE2 + H2O
Mass and charge balanced.

The same reaction in each source database:
- MetaCyc RXN-23410: 15-dehydro-13,14-dihydro-prostaglandin E2 => bicyclo prostaglandin E2 + H2O
